A compound

## Reactions
* Acyl-CoA + n Methylmalonyl-CoA + 2n NADPH + 2n H+ + Acyl-carrier protein <=> this compound + (n+1) CoA + n CO2 + 2n NADP+ + n H2O (R05189, EC 2.3.1.111, 2.3.1.252)

This compound is Multi-methyl-branched acyl-[acp].
KEGG compound C21392
